# The Oligogalacturonate-specific Porin (KdgM) Family (TC 1.B.35)

Transporter Classification Database family. Class 1: Channels/Pores; subclass 1.B: β-Barrel Porins. Superfamily: Outer Membrane Pore-forming Protein I (OMPP-I) Superfamily.

Gram-negative enteric bacteria (species of Yersinia, Salmonella, Vibrio and Escherichia) possess homologues of the functionally characterized oligogalacturonate-specific porin, KdgM, of Erwinia chrysanthemi. These proteins comprise the current KdgM family. E. chrysanthemi secretes pectinases, which are able to degrade the pectic polymers of plant cell walls, and uses the degradation products as a carbon source for growth. The major outer membrane protein, KdgM, whose synthesis is strongly induced in the presence of pectic derivatives, was characterized (Blot et al., 2002). Analysis of transcriptional fusions showed that kdgM expression is controlled by the general repressor of pectinolytic genes, KdgR, by the repressor of hexuronate catabolism genes, ExuR, by the pectinase gene repressor, PecS, and by catabolite repression via the CRP transcriptional activator. A kdgM mutant is unable to grow on oligogalacturonides longer than trimers and is affected as regards its virulence. Electrophysiological experiments with planar bilayers showed that KdgM behaves like a voltage-dependent porin which is slightly selective for anions and which exhibits fast block in the presence of trigalacturonate. In contrast to most porins, KdgM seems to be monomeric. KdgM is homologous to NanC (see below) and members of the OmpG family (TC #1.B.21) (Blot et al., 2002; Condemine et al., 2005). KdgM shows limited sequence similarities with portions of invasins and intimins (TC# 1.B.54).

E. chysanthemi (renamed Dickeya dadantii) has two oligogalacturonate outer membrane porins, KdgM and KdgN. Both have mild anionic selectivity. They overlap functionally and are controlled by the same five transcription factors. However, two of these factors act on the kdgM and kdgN genes in opposite directions (Condemine G, 2007) suggesting that they function under different conditions. The structures of KdgM, KdgN and NanC have been solved (7Å resolution) by electron microscopy (Signorell et al. 2007). The predicted transmembrane beta-barrels have high similarity in the arrangement of the putative beta-strands and the loops, but do not match those of OmpG, a related protein porin (see OmpG superfamily) whose structure has been solved.

A crystal structure (3.3 Å resolution) is available for NanC (1.B.35.2.1) (Wirth et al., 2009). It forms a 28 Å high 12 stranded β barrel like the autotransporter, NalP. The pore is lined by basic residues (conserved in other KdgM family members) allowing diffusion of acidic oligosaccharides (Wirth et al., 2009).

The KdgM family is distantly related to members of the OmpG family (1.B.21).